Organism: Homo sapiens

Regulation collected from pathway and interaction resources:
Binding partners, no direction known: RTN4 [HPRD, SPIKE; PMID 12067236, 16189514]; UQCRC1 [HINT, HPRD, IntAct, SPIKE; PMID 11073949, 17353931, 28844695, 33961781, 17145710]

Intercellular roles and location: intracellular

Target: UQCRC2
Identifier: P22695
Protein name: Cytochrome b-c1 complex subunit 2, mitochondrial